Schematic representation of the major pathways of ganglioside biosynthesis
Modulation of Growth Factor Signaling by Gangliosides: Positive Or Negative?. Karen Kaucic, et al. Methods Enzymol. ;417:168-185. PMC2852130, FIG. 1

Schematic representation of the major pathways of ganglioside biosynthesis. GM3, derived from lactosylceramide, is the common precursor for both “a” and “b” pathway gangliosides. Each ganglioside consists of a ceramide backbone (CER) and a carbohydrate chain (glc, glucose; gal, galactose; GalNAc, N-acetylgalactosamine) containing one or more sialic acid (SA, sialic acid) residues. Parallel steps in both pathways are catalyzed by the same glycosyltransferases: (1) glucosylceramide synthase; (2) lactosylceramide synthase; (3) GM3 synthase; (4)GD3 synthase; (5)GM2/GD2 synthase; (6)GD1b/GM1a synthase; (7)GT1b/GD1a synthase; (8) GQ1b/GT1a synthase.
